# CadR-PbrR regulon

Organism: Pseudomonas syringae pv. tomato str. DC3000
Source: RegPrecise 3
Regulator type: Transcription factor
Regulation mode: activator
Size: 1 genes in 1 operons
Method: comparative genomics reconstruction; positions are relative to the first gene's start codon

Regulated operons:
- cadA. Site: ACCCTATAGTGGCTACAGGGT at -59 (score 6.5). Genes: cadA (PSPTO5279): Lead, cadmium, zinc and mercury transporting ATPase (EC 3.6.3.3).

Biological process: Lead resistance; Cadmium resistance
Effector: Lead ion, (Pb2+); Cadmium, ion (Cd2+)
Regulator family: MerR
Regulator locus tag: PSPTO5280
Regulog: CadR-PbrR - Pseudomonadaceae
